Schematic overview of the proposed mechanism of benzophenones from Anemarrhena asphodeloides Bge
Benzophenones from Anemarrhena asphodeloides Bge. Exhibit Anticancer Activity in HepG2 Cells via the NF-κB Signaling Pathway. De-Ling Wu, et al. Molecules. 2019 Jun;24(12):2246. PMC6630431, F6

Schematic overview of the proposed mechanism of benzophenones from Anemarrhena asphodeloides Bge. in HepG2 cells.

Possible Homo sapiens genes, matched automatically to the figure's text: NFKB1, RELA, SYT1, GORASP1, WNK1, GBP1P1, AN
